A compound

Reactions
  this compound <=> omega-Agatoxin IVB (R05175, EC 5.1.1.16)

The compound described above: omega-Agatoxin IVC
KEGG compound C06395
Also called: [Protein]-L-serine
